Ankrah2021 - Genome scale metabolic model of Drosophila gut microbe Acetobacter fabarum (BioModels MODEL2002040002): Vitamin B9 (folate) biosynthesis
Organism: Acetobacter fabarum
17 reactions and 18 genes.

1. GTP cyclohydrolase I, EC 3.5.4.16
   GTP + H2O -> 2-Amino-4-hydroxy-6-(erythro-1,2,3-trihydroxypropyl)dihydropteridine triphosphate + Formate + H+  (cytoplasm)
   Genes: HK20_12035

2. Dihydroneopterin triphosphate pyrophosphatase, EC 3.6.1.67
   2-Amino-4-hydroxy-6-(erythro-1,2,3-trihydroxypropyl)dihydropteridine triphosphate + H2O -> Dihydroneopterin monophosphate + H+ + Diphosphate  (cytoplasm)
   Genes: HK20_08655 or HK20_03460 or HK20_12020

3. Dihydroneopterin monophosphate dephosphorylase, EC 3.6.1.-
   Dihydroneopterin monophosphate + H2O -> Dihydroneopterin + Phosphate  (cytoplasm)
   Genes: HK20_01660 or HK20_01130

4. Dihydroneopterin aldolase, EC 4.1.2.25
   Dihydroneopterin <-> 6-hydroxymethyl dihydropterin + Glycolaldehyde  (cytoplasm)
   Genes: HK20_07070

5. Dihydropteroate synthase, EC 2.5.1.15
   4-Aminobenzoate + 6-hydroxymethyl dihydropterin -> Dihydropteroate + H2O  (cytoplasm)
   Genes: HK20_08100

6. Dihydrofolate synthase, EC 6.3.2.12
   ATP + Dihydropteroate + L-Glutamate -> ADP + 7,8-Dihydrofolate + H+ + Phosphate  (cytoplasm)
   Genes: HK20_08055

7. Dihydrofolate reductase, EC 1.5.1.3
   7,8-Dihydrofolate + H+ + NADPH <-> NADP+ + 5,6,7,8-Tetrahydrofolate  (cytoplasm)
   Genes: HK20_00005 or HK20_07075

8. TetrahydrofolateL glutamate gamma ligase  ADP forming, EC 6.3.2.17
   ATP + L-Glutamate + 5,6,7,8-Tetrahydrofolate <-> ADP + H+ + Phosphate + THF-L-glutamate  (cytoplasm)
   Genes: HK20_08055

9. DHFOR2, EC 1.5.1.3
   7,8-Dihydrofolate + NADP+ <-> Folate + H+ + NADPH  (cytoplasm)
   Genes: HK20_00005 or HK20_07075

10. 6-hydroxymethyl-dihydropterin pyrophosphokinase, EC 2.7.6.3
   6-hydroxymethyl dihydropterin + ATP -> 6-hydroxymethyl-dihydropterin pyrophosphate + AMP + H+  (cytoplasm)
   Genes: HK20_09720

11. Dihydropteroate synthase, EC 2.5.1.15
   4-Aminobenzoate + 6-hydroxymethyl-dihydropterin pyrophosphate -> Dihydropteroate + Diphosphate  (cytoplasm)
   Genes: HK20_08100

12. 6-pyruvoyltetrahydropterin synthase, EC 4.2.3.12
   2-Amino-4-hydroxy-6-(erythro-1,2,3-trihydroxypropyl)dihydropteridine triphosphate -> 6-Pyruvoyl-5,6,7,8-tetrahydropterin + Inorganic triphosphate  (cytoplasm)
   Genes: HK20_01220

13. 4-amino-4-deoxychorismate synthase, EC 2.6.1.85
   chorismate + L-Glutamine -> 4-amino-4-deoxychorismate + L-Glutamate  (cytoplasm)
   Genes: HK20_01585 and HK20_12590

14. 4-aminobenzoate synthase, EC 4.1.3.38
   4-amino-4-deoxychorismate -> 4-Aminobenzoate + H+ + Pyruvate  (cytoplasm)
   Genes: fig|1670660.4.peg.1298 or HK20_10930

15. Folylpolyglutamate synthetase (10fthf), EC 6.3.2.17
   10-Formyltetrahydrofolate + ATP + L-Glutamate -> 10-Formyltetrahydrofolyl L-glutamate + ADP + Phosphate  (cytoplasm)
   Genes: HK20_08055

16. Dihydropteridine reductase, EC 1.5.1.34
   6,7-Dihydropteridine + 3 H+ + NADPH -> NADP+ + 5,6,7,8-tetrahydropteridine  (cytoplasm)
   Genes: HK20_11885

17. Dihydropteridine reductase (NADH), EC 1.5.1.34
   6,7-Dihydropteridine + 3 H+ + NADH -> NAD+ + 5,6,7,8-tetrahydropteridine  (cytoplasm)
   Genes: HK20_11885

Genes: HK20_12035, HK20_08655, HK20_03460, HK20_12020, HK20_01660, HK20_01130, HK20_07070, HK20_01585, HK20_12590, fig|1670660.4.peg.1298, HK20_10930, HK20_08100, HK20_09720, HK20_08055, HK20_00005, HK20_07075, HK20_11885, HK20_01220